A KEGG ortholog group

Functional classification
KEGG Orthology (KO) > Brite Hierarchies > Protein families: metabolism > Peptidases and inhibitors
Peptidases and inhibitors > Peptidase inhibitors > Family I2: Kunitz - BPTI family

This ortholog is WAP four-disulfide core domain protein 8.
KEGG ortholog K23623
Symbol: WFDC8

Genes in model organisms
Homo sapiens (human): WFDC8
Mus musculus (house mouse): Wfdc8
Rattus norvegicus (rat): Wfdc8

Cross-references
GO: 0004867

References
Clauss A et al. A locus on human chromosome 20 contains several genes expressing protease inhibitor domains with homology to whey acidic protein. Biochem J 368:233-42 (2002) PMID:12206714
